TMEM154 (transmembrane protein 154)
Signalling relations curated in SPIKE. Organism: Homo sapiens.

Upstream: ATR regulates (effect not stated) TMEM154 by phosphorylation. Stokes et al (Comb Lab) [Stokes 2007, PMID 18077418]